A compound

## Properties
- Formula: C3H6N2O3
- Exact mass: 118.0378
- Mol weight: 118.09

This compound is Allophanic acid methyl ester.
KEGG compound C10899
Also called: Allophanic acid, methyl ester; 1-(Methoxycarbonyl)urea

## Cross-references
- CAS: 761-89-7
- PubChem: 13082
- ChEBI: 2600
- NIKKAJI: J55.358A
